Possible signal transduction pathway triggered by extracellular Pi in mammalian cells
Phosphate as a Signaling Molecule. Kittrawee Kritmetapak, et al. Calcif Tissue Int. ;108(1):16-31. PMC7246150, F5

Possible signal transduction pathway triggered by extracellular Pi in mammalian cells. Type III Na/Pi cotransporter, especially PiT-1, plays a major role in the sensing of the cells to the altered extracellular Pi concentration. Increased extracellular Pi binds to type III Na/Pi cotransporter on the plasma membrane, then induces activation of FGFR, Raf/MEK/ERK pathway, and Akt pathway, which subsequently regulates gene transcription through binding of several transcription factors (e.g., AP1, Nrf2, Egr1) to the phosphate response element in the nucleus. The signaling molecule(s) that link between type III Na/Pi cotransporter and FGFR are currently unknown.Abbreviations: AP1, activator protein 1; Egr1, early growth response 1; ERK, extracellular signal-regulated kinase; FGFR, fibroblast growth factor receptor; FRS2α, fibroblast growth factor receptor substrate 2α; MEK, mitogen-activated protein kinase/ERK kinase; Nrf2, nuclear factor erythroid 2-related factor 2
